MAPK3: innate immunity interactions
Curated in InnateDB. Organism: Homo sapiens.

- Complex of 3 interactors (physical association). anti bait coimmunoprecipitation, Burkitt lymphoma cell line, PMID 11866440
- Complex of 3 interactors (physical association). anti bait coimmunoprecipitation, PMID 12058067
- Complex of 3 interactors (physical association). anti bait coimmunoprecipitation, hepatoma cell line, PMID 11409918
- Complex of 3 interactors (physical association). anti tag coimmunoprecipitation, embryonic kidney cell line, PMID 12975377
- Complex of 3 interactors (physical association). coimmunoprecipitation, lung cancer cell line, PMID 16581800
- Complex of 4 interactors (physical association). anti bait coimmunoprecipitation, hepatoma cell line, PMID 11409918
- IL7R interacts with MAPK3 (physical association). anti bait coimmunoprecipitation, CD4-positive helper T cell, PMID 20167604
- MAP2K2 interacts with MAPK3 (physical association). pull down, PMID 11134045
- MAPK3 interacts with CASP9 (physical association). pull down, PMID 12792650
- MAPK3 interacts with DAPK1 (physical association). two hybrid, PMID 15616583; affinity chromatography technology, PMID 15616583; proximity ligation assay, PMID 25241761
- MAPK3 interacts with DUSP1 (physical association). two hybrid, PMID 11278799; proximity ligation assay, PMID 25241761
- MAPK3 interacts with HSF1 (physical association). anti tag western blot, epithelial cell of lung, non-small cell lung cancer cell, PMID 10747973; phage display, PMID 9155018
- MAPK3 interacts with IER3 (physical association). anti bait coimmunoprecipitation, kidney cell line, PMID 12356731; pull down, megakaryocytic leukemia cell line, PMID 12356731; affinity chromatography technology, PMID 12356731
- MAPK3 interacts with IL4 (physical association; IL4 dna). chromatin immunoprecipitation assay, CD4-positive, alpha-beta T cell, umbilical cord, PMID 21989417
- MAPK3 interacts with MAP2K1 (physical association). pull down, PMID 11134045; anti tag coimmunoprecipitation, PMID 19197339; affinity chromatography technology, PMID 9733512; affinity chromatography technology, PMID 10748187; affinity chromatography technology, PMID 19058874
- MAPK3 interacts with MAPK14 (physical association). anti tag coimmunoprecipitation, PMID 12697810; affinity chromatography technology, PMID 12697810; pull down, PMID 11238443; anti bait coimmunoprecipitation, PMID 11238443
- MAPK3 interacts with PEA15 (physical association). two hybrid, PMID 11702783; two hybrid, PMID 21900206
- MAPK3 interacts with RPS6KA1 (physical association). anti tag coimmunoprecipitation, embryonic kidney cell line, PMID 12832467; affinity chromatography technology, PMID 12832467
- MAPK3 interacts with RPS6KA2 (physical association). anti tag coimmunoprecipitation, embryonic kidney cell line, PMID 12832467; affinity chromatography technology, PMID 12832467; affinity chromatography technology, PMID 8939914; proximity ligation assay, PMID 25241761; affinity chromatography technology, PMID 23602568
- MAPK3 interacts with RPS6KA3 (physical association). anti tag coimmunoprecipitation, embryonic kidney cell line, PMID 12832467; affinity chromatography technology, PMID 8939914; proximity ligation assay, PMID 25241761
- MAPK3 interacts with SNCA (physical association). anti bait coimmunoprecipitation, ovary cancer cell line, PMID 12121974; affinity chromatography technology, PMID 12121974
- MAPK3 interacts with SNCG (physical association). anti bait coimmunoprecipitation, ovary cancer cell line, PMID 12121974; affinity chromatography technology, PMID 12121974
- MAPK3 interacts with TP53 (physical association). anti bait coimmunoprecipitation, carcinoma cell line, PMID 10958792; affinity chromatography technology, PMID 10958792; affinity chromatography technology, PMID 21147777; affinity chromatography technology, PMID 21187340
- MAPK3 physically interacts with ADAM17 (physical interaction). coimmunoprecipitation, PMID 12058067
- MAPK3 physically interacts with HSF4 (physical interaction). anti tag coimmunoprecipitation, lung cancer cell line, PMID 16581800; pull down, lung cancer cell line, PMID 16581800
- MAPK3 physically interacts with MAP2K3 (physical interaction). gst pull down, PMID 8226933; pull down, PMID 8226933
- MAPK3 physically interacts with SQSTM1 (physical interaction). coimmunoprecipitation, kidney cell line, PMID 16517408; pull down, PMID 16517408; pull down, PMID 20154642
- Phosphorylation of ATP1A1 by MAPK3 (phosphorylation reaction; MAPK3 as enzyme, ATP1A1 as enzyme target). protein kinase assay, kidney, PMID 15069082
- Phosphorylation of ZFP36L1 by MAPK3 (phosphorylation reaction; MAPK3 as enzyme, ZFP36L1 as enzyme target). in-gel kinase assay, PMID 17030608
- Phosphorylation of ELK4 by MAPK3 (phosphorylation; MAPK3 as enzyme, ELK4 as enzyme target). in-gel kinase assay, epithelial cell, kidney cell line, PMID 9020136
- Phosphorylation of Bcl2 by MAPK3 (phosphorylation; MAPK3 as enzyme, Bcl2 as enzyme target). protein kinase assay, PMID 10677502
- Phosphorylation of Rps6kb1 by MAPK3 (phosphorylation reaction; MAPK3 as enzyme, Rps6kb1 as enzyme target). protein kinase assay, epidermal cell, PMID 11279232
- Phosphorylation of MAPK3 by PTPN7 (dephosphorylation reaction; PTPN7 as enzyme, MAPK3 as enzyme target). phosphatase assay, PMID 10206983
- Phosphorylation of MAPK3 by DUSP4 (dephosphorylation reaction; DUSP4 as enzyme, MAPK3 as enzyme target). phosphatase assay, PMID 7535768
- Phosphorylation of SREBF1 by MAPK3 (phosphorylation; MAPK3 as enzyme, SREBF1 as enzyme target). protein kinase assay, PMID 10627507
- Phosphorylation of MYC by MAPK3 (phosphorylation; MAPK3 as enzyme, MYC as enzyme target). protein kinase assay, small cell lung cancer cell line, PMID 15210690
- Phosphorylation of HSF4 by MAPK3 (phosphorylation; MAPK3 as enzyme, HSF4 as enzyme target). in-gel kinase assay, lung cancer cell, PMID 16581800
- Phosphorylation of HSF1 by MAPK3 (phosphorylation; MAPK3 as enzyme, HSF1 as enzyme target). protein kinase assay, PMID 10747973
- Phosphorylation of ELK1 by MAPK3 (phosphorylation; MAPK3 as enzyme, ELK1 as enzyme target). protein kinase assay, PMID 16291755; protein kinase assay, Schwann cell, PMID 15967991
- Phosphorylation of ATF2 by MAPK3 (phosphorylation; ATF2 as enzyme target, MAPK3 as enzyme). protein kinase assay, PMID 15192015
- Phosphorylation of RXRA by MAPK3 (phosphorylation; MAPK3 as enzyme, RXRA as enzyme target). in-gel kinase assay, PMID 10383391
- Phosphorylation of SREBF2 by MAPK3 (phosphorylation; MAPK3 as enzyme, SREBF2 as enzyme target). protein kinase assay, PMID 14988395; protein kinase assay, PMID 10627507
- STAB2 interacts with MAPK3 (physical association). anti tag coimmunoprecipitation, epithelial cell, embryonic kidney cell line, PMID 18387958; affinity chromatography technology, PMID 18387958